Text mining of the figure suggests these Homo sapiens genes: FOXO1, HK2, PKM, PFKFB3, F2, G6PD
Text mining of the figure suggests these Mus musculus genes: Ecs, tip, Foxo1, Hk2, Pkm, Pfkfb3, F2

Caption: The process of glycometabolism in ECs. The whole process of glycometabolism contains two distinct processes, namely glycolysis and tricarboxylic acid (TCA) cycle, and several pathways. For simplification, not all the metabolites or enzymes are presented. ECs main rely on glycolysis to produce energy and produce nucleotide and NADPH via Pentose phosphate pathway (PPP). Hexosamine biosynthesis pathway (HBP) is related to post-transitional modification. 3PG, 3-phosphogylcerate; G6P, glucose 6-phosphate; F6P, fructose 6-phosphate; F-1,6BP, fructose-1,6-bisphosphate; F-2,6-BP, fructose-2,6-bisphosphate; G3P, glyceraldehyde 3-phosphate; 3PG, 3-phosphoglucerate; G6PD, G6P dehydrogenase; GLUT, glucose transporter; HBP, hexosamine biosynthetic pathway; αKG, α-ketoglutarate; PFK1, phosphofructokinase 1; PFKFB3, 6-phosphofructo-2-kinase/fructose-2,6-bisphosphatase 3; PEP, Phosphoenolpyruvate; Pyr, pyruvate; R-5-P, ribose 5-phosphate; TCA, tricarboxylic acid cycle; UDP-GlcNAc, uridine diphosphate N-acetylglucosamine.
Paper: PFKFB3: A Potential Key to Ocular Angiogenesis. Zi-Yi Zhou, et al. Front Cell Dev Biol. 2021;9:628317. PMC7991106, F1
Pathway figure: Process of glycometabolism in ECs
